Data on one enzyme class from the literature (BRENDA) (part 25 of 26)
Reaction: a 2'-deoxyribonucleoside 5'-triphosphate + DNAn = diphosphate + DNAn+1
Natural substrates and products in Saccharolobus shibatae: deoxynucleoside triphosphate + DNAn -> diphosphate + DNAn+1 [McDonald 2006]
Substrates and products in Saccharolobus shibatae: deoxynucleoside triphosphate + DNAn -> diphosphate + DNAn+1 (the enzyme can traverse a wide variety of DNA lesions. The enzyme is moderately processive. It can substitute for Taq in polymerase chain reaction (PCR) and can bypass DNA lesions that normally block Taq) [McDonald 2006]
Cloning in Saccharolobus shibatae: overexpressed in Escherichia coli (RW382) lacking umuDC (polV) [McDonald 2006]
Application in Saccharolobus shibatae: analysis (the enzyme is moderately processive. It can substitute for Taq in polymerase chain reaction (PCR) and can bypass DNA lesions that normally block Taq. Such properties make the Dpo4-like enzymes ideally suited for the polymerase chain reaction amplification of damaged DNA samples. By using a blend of Taq and Dpo4-like enzymes a polymerase chain amplicon is obtained from ultraviolet-irradiated DNA that is largely unamplifyable with Taq alone. The inclusion of thermostable Dpo4-like polymerases in polymerase chain reactions, augments the recovery and analysis of lesion-containing DNA samples, such as those commonly found in forensic or ancient DNA molecular applications) [McDonald 2006]
Natural substrates and products in Stygiolobus azoricus: deoxynucleoside triphosphate + DNAn -> diphosphate + DNAn+1 [McDonald 2006]
Substrates and products in Stygiolobus azoricus: deoxynucleoside triphosphate + DNAn -> diphosphate + DNAn+1 (the enzyme can traverse a wide variety of DNA lesions. The enzyme is moderately processive. It can substitute for Taq in polymerase chain reaction (PCR) and can bypass DNA lesions that normally block Taq) [McDonald 2006]
Cloning in Stygiolobus azoricus: overexpressed in Escherichia coli (RW382) lacking umuDC (polV) [McDonald 2006]
Application in Stygiolobus azoricus: analysis (the enzyme is moderately processive. It can substitute for Taq in polymerase chain reaction (PCR) and can bypass DNA lesions that normally block Taq. Such properties make the Dpo4-like enzymes ideally suited for the polymerase chain reaction amplification of damaged DNA samples. By using a blend of Taq and Dpo4-like enzymes a polymerase chain amplicon is obtained from ultraviolet-irradiated DNA that is largely unamplifyable with Taq alone. The inclusion of thermostable Dpo4-like polymerases in polymerase chain reactions, augments the recovery and analysis of lesion-containing DNA samples, such as those commonly found in forensic or ancient DNA molecular applications) [McDonald 2006]
Natural substrates and products in Sulfolobus tengchongensis: deoxynucleoside triphosphate + DNAn -> diphosphate + DNAn+1 [McDonald 2006]
Substrates and products in Sulfolobus tengchongensis: deoxynucleoside triphosphate + DNAn -> diphosphate + DNAn+1 (the enzyme can traverse a wide variety of DNA lesions. The enzyme is moderately processive. It can substitute for Taq in polymerase chain reaction (PCR) and can bypass DNA lesions that normally block Taq) [McDonald 2006]
Cloning in Sulfolobus tengchongensis: overexpressed in Escherichia coli (RW382) lacking umuDC (polV) [McDonald 2006]
Application in Sulfolobus tengchongensis: analysis (the enzyme is moderately processive. It can substitute for Taq in polymerase chain reaction (PCR) and can bypass DNA lesions that normally block Taq. Such properties make the Dpo4-like enzymes ideally suited for the polymerase chain reaction amplification of damaged DNA samples. By using a blend of Taq and Dpo4-like enzymes a polymerase chain amplicon is obtained from ultraviolet-irradiated DNA that is largely unamplifyable with Taq alone. The inclusion of thermostable Dpo4-like polymerases in polymerase chain reactions, augments the recovery and analysis of lesion-containing DNA samples, such as those commonly found in forensic or ancient DNA molecular applications) [McDonald 2006]
Substrates and products in Methanococcus vannielii: dATP + DNAn -> ? [Zabel 1987]; dCTP + DNAn -> ? [Zabel 1987]; dGTP + DNAn -> ? [Zabel 1987]; dTTP + DNAn -> ? [Zabel 1987]
Inhibitors (-) in Methanococcus vannielii: aphidicolin (inhibition is competitive for dCTP, noncompetitive for dATP, dGTP and dTTP and uncompetitive for activated DNA) [Zabel 1987]
Natural substrates and products in Chlorocebus aethiops: deoxynucleoside triphosphate + DNAn -> diphosphate + DNAn+1 [Lehman 1989]
Activators (+) in Chlorocebus aethiops: Polymerase alpha accessory factors (overview) [Lehman 1989]
Source tissue in Chlorocebus aethiops: CV-1 cell [Lehman 1989]
Subunits in Chlorocebus aethiops: subunit structure of DNA polymerase alpha [Lehman 1989]
Substrates and products in Aquifex pyrophilus: deoxynucleoside triphosphate + DNAn -> diphosphate + DNAn+1 (the enzyme contains a double strand-dependent 3'-5' proofreading exonuclease activity, but lacks any 5'-3' exonuclease activity) [Choi 2004]
Metals and ions in Aquifex pyrophilus: KCl (optimal concentration is 20 mM) [Choi 2004]; Mg2+ (optimal concentration is 3 mM) [Choi 2004]
pH optimum in Aquifex pyrophilus: 7.5 [Choi 2004]
Substrates and products in Sulfolobus acidocaldarius DSM 639: deoxynucleoside triphosphate + DNAn -> diphosphate + DNAn+1 (the activated herring sperm DNA is an optimal template and gives 3times higher activity than that obtained with poly(dA)/oligo(dT). The DNA polymerase can not use templates without primer (poly(dA) and poly(dT)), even when appropriate priming ribonucleotides (UTP or ATP, respectively) are supplied. It does not accept a polyribonucleotide template (poly(rA):oligo(dT))) [Klimczak 1985]; deoxynucleoside triphosphate + DNAn -> diphosphate + DNAn+1 (DNA polymerase Dpo4 can replicate past a variety of DNA lesions. When replicating undamaged DNA, the enzyme is prone to make base pair substitutions) [Boudsocq 2004]
Natural substrates and products in Saccharolobus solfataricus P1: deoxynucleoside triphosphate + DNAn -> diphosphate + DNAn+1 (the Y-family DNA polymerases promote mutagenesis through the erroneous incorporation of oxidized dNTPs during DNA synthesis 2-OH-dATP is predominantly incorporated opposite guanine and thymine) [Shimizu 2003]; deoxynucleoside triphosphate + DNAn -> diphosphate + DNAn+1 (the Y-family DNA polymerases promote mutagenesis through the erroneous incorporation of oxidized dNTPs during DNA synthesis. 2-OH-dATP is predominantly incorporated opposite guanine and thymine) [Shimizu 2003]
Substrates and products in Saccharolobus solfataricus P1: deoxynucleoside triphosphate + DNAn -> diphosphate + DNAn+1 (DNA polymerase pol Y1 exclusively incorporates 8-OH-GTP opposite adenine. DNA polymerase pol Y1 incorporates 2-OH-dATP predominantly opposite guanine and thymine. DNA polymerase pol B1 incorporates 8-OH-GTP opposite adenine and cytosine. DNA polymerase pol B1 incorporates 2-OH-dATP opposite thymine) [Shimizu 2003]; deoxynucleoside triphosphate + DNAn -> diphosphate + DNAn+1 (exclusively incorporates 8-OH-GTP opposite adenine) [Shimizu 2003]
Substrates and products in Methanococcus vannielii DSM 1224: dATP + DNAn -> ? [Zabel 1987]; dCTP + DNAn -> ? [Zabel 1987]; dGTP + DNAn -> ? [Zabel 1987]; dTTP + DNAn -> ? [Zabel 1987]
Activators (+) in Aeropyrum pernix: Aeropyrum pernix proliferating cell nuclear antigen 1 (three genes encoding proliferating cell nuclear antigen (PCNA)-like sequences are identified in the genome of Aeropyrum pernix. The genes are cloned and expressed in Escherichia coli and the gene products are analyzed. All three proliferating cell nuclear antigen homologs stimulate the primer extension activities of the two DNA polymerases, polymerase I (Pol I) and Pol II in Aeropyrum pernix to various extents. Aeropyrum pernix PCNA 3 (ApePCNA3) provides a most remarkable effect on both Pol I and Pol II) [Daimon 2002]; Aeropyrum pernix proliferating cell nuclear antigen 3 (three genes encoding proliferating cell nuclear antigen (PCNA)-like sequences are identified in the genome of Aeropyrum pernix. The genes are cloned and expressed in Escherichia coli and the gene products are analyzed. All three proliferating cell nuclear antigen homologs stimulate the primer extension activities of the two DNA polymerases, polymerase I (Pol I) and Pol II in Aeropyrum pernix to various extents. Aeropyrum pernix PCNA 3 (ApePCNA3) provides a most remarkable effect on both Pol I and Pol II) [Daimon 2002]
Natural substrates and products in Triticum aestivum: deoxynucleoside triphosphate + DNAn -> diphosphate + DNAn+1 [Aoyama 1993]
Inhibitors (-) in Triticum aestivum: ammonium-21-tungsto-9-antimoniate (HPA-23, antiviral drug, noncompetitive to TTP, activated DNA, poly(rA)-oligo(dT), wheat germ DNA polymerase A, a gamma-like DNA polymerase) [Aoyama 1993]
Source tissue in Triticum aestivum: germ [Aoyama 1993]
Natural substrates and products in Thermus caldophilus GH24: deoxynucleoside triphosphate + DNAn -> diphosphate + DNAn+1 [Park 1993]
Substrates and products in Thermus caldophilus GH24: deoxynucleoside triphosphate + DNAn -> diphosphate + DNAn+1 (exonuclease 5'--3' activity) [Park 1993]; deoxynucleoside triphosphate + DNAn -> diphosphate + DNAn+1 (no exonuclease 3'--5' activity) [Park 1993]
Natural substrates and products in Euglena gracilis: deoxynucleoside triphosphate + DNAn -> diphosphate + DNAn+1 [Scovassi 1980]
Molecular weight in Euglena gracilis: 190000 Da (polymerase A) [Scovassi 1980]; 240000 Da (polymerase B) [Scovassi 1980]
Natural substrates and products in Neurospora crassa: deoxynucleoside triphosphate + DNAn -> diphosphate + DNAn+1 [Scovassi 1980]
Molecular weight in Neurospora crassa: 110000 Da (polymerase B) [Scovassi 1980]; 150000 Da (polymerase A) [Scovassi 1980]
Natural substrates and products in Tetrahymena pyriformis: deoxynucleoside triphosphate + DNAn -> diphosphate + DNAn+1 [Scovassi 1980]
Molecular weight in Tetrahymena pyriformis: 70000 Da (polymerase II) [Scovassi 1980]; 80000-130000 Da (polymerase I) [Scovassi 1980]
Natural substrates and products in Schizosaccharomyces pombe: deoxynucleoside triphosphate + DNAn -> diphosphate + DNAn+1 [Park 1995]
Post-translational modification in Schizosaccharomyces pombe: phosphoprotein (phosphorylation is 3fold higher during late S phase compared with G2 and M phase) [Park 1995]
Purification in Schizosaccharomyces pombe: partial purification from G1/s cells or G2/M cells [Park 1995]
Natural substrates and products in Saccharolobus solfataricus MT4: deoxynucleoside triphosphate + DNAn -> diphosphate + DNAn+1 [Pisani 1998]
Substrates and products in Saccharolobus solfataricus MT4: deoxynucleoside triphosphate + DNAn -> diphosphate + DNAn+1 (exonuclease 3'--5' activity) [Pisani 1998]
Natural substrates and products in Thermus thermophilus M1: deoxynucleoside triphosphate + DNAn -> diphosphate + DNAn+1 [Yasukawa 2012]
Substrates and products in Thermus thermophilus M1: deoxynucleoside triphosphate + DNAn -> diphosphate + DNAn+1 (DNA-dependent DNA polymerase activity to incorporate dNTP into gapped M13mp2 DNA) [Yasukawa 2012]; dTTP + DNAn -> diphosphate + DNAn+1 (incorporation of dTTP into poly(rA)-p(dT)45) [Yasukawa 2012]
Substrates and products in Pyrococcus horikoshii OT-3: a 2'-deoxyribonucleoside 5'-triphosphate + DNAn -> diphosphate + DNAn+1 (the yeast two-hybrid system is employed to define regions of intermolecular interaction between small subunit DP1, large subunit DP2, and proliferating cell nuclear antigen PCNA. Intra- and intermolecular interactions between these domains are verified by using surface plasmon resonance) [Tang 2004b]; FEN-1 has both 5'-flap endonuclease and 5'3' exonuclease activities, FEN-1 activity is elevated by the presence of a 1 nucleotide expansion at the 3' end in the upstream primer of substrates called: structures with a 1 nt 3'-flap, which appear to be the most preferable substrates for FEN-1. Serial intermediates with a 1 nt 3'-flap and 5' variable-length flaps are formed by cooperative functioning of Pyrococcus horikoshii FEN-1 with either B or D DNA polymerases [Matsui 2014]
Thermal stability in Pyrococcus sp.: the enzyme is stabilized in vitro by hydrostatic pressure at denaturing temperature of 111°C [Summit 1998]; 111 °C (half-life at 3 MPa is 5.0 min, half-life at 45 MPa is 12 min, half-life at 89 MPa is 26 min) [Summit 1998]
Stability in Pyrococcus sp.: the enzyme is stabilized in vitro by hydrostatic pressure at denaturing temperature of 111°C [Summit 1998]
Substrates and products in Thermococcus gorgonarius: the E664 residue (located in thumb domain) acts as a steric gate, which is involved in recognition of the DNA substrate by the enzyme [Jozwiakowski 2014]
Crystal structure in Thermococcus gorgonarius: sitting-drop vapor-diffusion technique at 4°C, 2.5 A resolution crystal structure [Hopfner 2014]
Cloning in Thermococcus gorgonarius: expression in Escherichia coli [Hopfner 2014]
Function in Kazachstania naganishii / Kluyveromyces dobzhanskii / Lachancea fermentati / Lachancea lanzarotensis / Naumovozyma castellii / Naumovozyma dairenensis / Saccharomyces kudriavzevii / Saccharomyces paradoxus / Saccharomyces pastorianus / Tetrapisispora blattae / Tetrapisispora phaffii / Torulaspora delbrueckii / Vanderwaltozyma polyspora / Zygosaccharomyces rouxii / [Candida] glabrata: physiological function (in translesion synthesis (TLS), specialized DNA polymerases, such as polymerase (pol) eta, are recruited to stalled replication forks. The polymerase form a multi-protein complex with PCNA, Rad6-Rad18, and other specialized polymerases. Pol eta interacts with PCNA and Rev1 via a PCNA-interacting protein (PIP) motif in its C-terminal unstructured region. PIP1 likely plays a critical role in the recruiting pol eta to the multi-protein complex. PIP2 likely plays a critical role in maintaining the architecture and the dynamics of this multi-protein complex needed to maximize the efficiency and accuracy of translesion synthesis) [Ripley 2020]
Function in Kluyveromyces marxianus: physiological function (in translesion synthesis (TLS), specialized DNA polymerases, such as polymerase (pol) eta, are recruited to stalled replication forks. The polymerase form a multi-protein complex with PCNA, Rad6-Rad18, and other specialized polymerases. Pol eta interacts with PCNA and Rev1 via a PCNA-interacting protein (PIP) motif in its C-terminal unstructured region. PIP1 likely plays a critical role in the recruiting pol eta to the multi-protein complex. PIP2 likely plays a critical role in maintaining the architecture and the dynamics of this multi-protein complex needed to maximize the efficiency and accuracy of translesion synthesis) [Ripley 2020]
Function in Saccharomyces arboricola: physiological function (in translesion synthesis (TLS), specialized DNA polymerases, such as polymerase (pol) eta, are recruited to stalled replication forks. The polymerase form a multi-protein complex with PCNA, Rad6-Rad18, and other specialized polymerases. Pol eta interacts with PCNA and Rev1 via a PCNA-interacting protein (PIP) motif in its C-terminal unstructured region. PIP1 likely plays a critical role in the recruiting pol eta to the multi-protein complex. PIP2 likely plays a critical role in maintaining the architecture and the dynamics of this multi-protein complex needed to maximize the efficiency and accuracy of translesion synthesis) [Ripley 2020]
Cloning in Thermococcus barophilus: expression in Escherichia coli [Kwon 2016]
Application in Thermococcus barophilus: molecular biology (application for long and accurate PCR. The PCR error rate of the Tba5 DNA polymerase plus4 (Tba5 plus DNA polymerase mixtures are constituted with various amounts of Tba5 DNA polymerase mixed with Taq DNA polymerase) is much lower than that of the wild-type enzyme alone) [Kwon 2016]
Natural substrates and products in Dictyostelium discoideum: deoxynucleoside triphosphate + DNAn -> diphosphate + DNAn+1 [Scovassi 1980]
Molecular weight in Dictyostelium discoideum: 130000 Da [Scovassi 1980]
Natural substrates and products in Physarum polycephalum: deoxynucleoside triphosphate + DNAn -> diphosphate + DNAn+1 [Scovassi 1980]
Molecular weight in Physarum polycephalum: 120000-200000 Da (polymerase major) [Scovassi 1980]
Natural substrates and products in Ustilago maydis: deoxynucleoside triphosphate + DNAn -> diphosphate + DNAn+1 [Scovassi 1980]
Molecular weight in Ustilago maydis: 180000 Da [Scovassi 1980]
Variants in Thermotoga maritima / Thermus sp.: construction of a chimeric DNA polymerase derived from Thermus species Z05 and Thermotoga maritima DNA polymerases. These chimeric DNA polymerases are fashioned using structure-based tools to identify amino acid residues involved in the substrate-binding site of the exonuclease domain of a thermostable DNA polymerase. Mutation of some of these residues results in proteins in which DNA polymerase activity is unaffected, while proofreading activity ranges from 60% of the wild-type level to undetectable levels. Kinetic characterization of the exonuclease activity indicates that the mutations affects catalysis much more than binding. On the basis of their specificity constants (kcat/KM), the mutant enzymes have a 5-15-fold stronger preference for a double-stranded mismatched substrate over a single-stranded substrate than the wild-type DNA polymerase, a desirable attribute for RT/PCR [Schoenbrunner 2006]
Application in Thermotoga maritima / Thermus sp.: diagnostics (rational design approach to creating modulated proofreading DNA polymerases which can be utilized in a highly sensitive long RT/PCR amenable to the clinical diagnostic setting) [Schoenbrunner 2006]
Activators (+) in Equid alphaherpesvirus 1: pORF18 (stimulates DNA polymerase activity of pORF30. pORF30 physically interacts with pORF18 through both a C-proximal region and the extreme C terminus) [Loregian 2006]
Natural substrates and products in Thermus thermophilus HB8 / ATCC 27634 / DSM 579: the catalytic efficiency of PolX is almost the same with and without dNTPs, whereas that of the domain mixture increases on the addition of dNTPs [Nakane 2009]
Substrates and products in Thermus thermophilus HB8 / ATCC 27634 / DSM 579: deoxynucleoside triphosphate + DNAn -> diphosphate + DNAn+1 (in the presence of Mg2+ or Mn2+, the POLX catalytic domain inserts dIMP, IMP and 8-oxo-dGMP opposite deoxycytosine as well as dGMP and GMP, PolX likely prefers deoxyguanine to deoxythymidine) [Nakane 2009]
Substrates and products in Thermococcus peptonophilus DSM 10343: deoxynucleoside triphosphate + DNAn -> diphosphate + DNAn+1 [Lee 2010a]; the DNA polymerase possesses a 3'->5' exonuclease activity [Lee 2010a]
Natural substrates and products in Geobacillus stearothermophilus Donc: deoxynucleoside triphosphate + DNAn -> diphosphate + DNAn+1 [Pavlov 2012]
Substrates and products in Geobacillus stearothermophilus Donc: deoxynucleoside triphosphate + DNAn -> diphosphate + DNAn+1 (standard substrate PTJ1 and substrate PTJ2) [Pavlov 2012]
Crystal structure in Pyrococcus sp. GB-D: sitting-drop vapor diffusion method, apo form at 2.5 A resolution, crystals belong to the space group P212121, with unit-cell parameters a: 77.0, b: 112.0, c: 111.8 A [Hikida 2017]
Natural substrates and products in African swine fever virus Badajoz 1971 Vero-adapted: a 2'-deoxyribonucleoside 5'-triphosphate + DNAn -> diphosphate + DNAn+1 [Lapenna 2020]
Substrates and products in African swine fever virus Badajoz 1971 Vero-adapted: a 2'-deoxyribonucleoside 5'-triphosphate + DNAn -> diphosphate + DNAn+1 (the enzyme features poor filling activity of DNA gaps consisting of 15 bases, and exerts a more efficient action at the expense of DNA substrates containing a recessed end of equal length. Shortening the recessed end of DNA substrates decreases the rate of DNA elongation catalysed by ASFV Pol X. DNA binding is a step responsible for restraining the efficiency of ASFV Pol X catalytic action) [Lapenna 2020]

Enzyme: EC 2.7.7.7: DNA-directed DNA polymerase.
Protein in Saccharolobus shibatae: dbh (Q2FA62) [McDonald 2006]
Names used in Saccharolobus shibatae: Dpo4-like enzyme [McDonald 2006]
Protein in Stygiolobus azoricus: D1868_08000 (Q2FA64) [McDonald 2006]
Names used in Stygiolobus azoricus: Dpo4-like enzyme [McDonald 2006]
Protein in Sulfolobus tengchongensis: dpo4 (Q2FA66) [McDonald 2006]
Names used in Sulfolobus tengchongensis: Dpo4-like enzyme [McDonald 2006]
Protein in Methanococcus vannielii: studied in [Zabel 1987]
Protein in Chlorocebus aethiops: monkey [Lehman 1989]
Protein in Aquifex pyrophilus: studied in [Choi 2004]
Protein in Sulfolobus acidocaldarius DSM 639: studied in [Elie 1989]; dpo1 (P95690) [Klimczak 1985]; dbh (Q4JB80) [Boudsocq 2004, Mukherjee 2014]
Protein in Saccharolobus solfataricus P1: studied in [Shimizu 2003]
Protein in Methanococcus vannielii DSM 1224: studied in [Zabel 1987]
Protein in Aeropyrum pernix: polA (O93745), polB (O93746) [Daimon 2002]
Names used in Aeropyrum pernix: DNA polymerase I [Daimon 2002]; DNA polymerase II [Daimon 2002]
Protein in Triticum aestivum: DNA polymerase A, a gamma-like DNA polymerase [Aoyama 1993]
Protein in Thermus caldophilus GH24: studied in [Park 1993]
Protein in Euglena gracilis: studied in [Scovassi 1980]
Protein in Neurospora crassa: studied in [Scovassi 1980]
Protein in Tetrahymena pyriformis: studied in [Scovassi 1980]
Protein in Schizosaccharomyces pombe: studied in [Park 1995]
Protein in Saccharolobus solfataricus MT4: studied in [Pisani 1998]; dpo1 (P26811) [Pisani 1992, Savino 2004]
Protein in Thermus thermophilus M1: polA (K4Q1U9) (isolated from a hot spring at Kagoshima, Japan) [Yasukawa 2012]
Protein in Pyrococcus horikoshii OT-3: polC (O57861) [Pisa 2007]; polB (O57863), polC (O57861) (O57863: DNA polymerase II small subunit, gene name polB, ordered locus name: PH0123, O57861: DNA polymerase II large subunit, gene name polC, ordered locus name: PH0121) [Tang 2004b, Matsui 2014, Matsui 2011]
Protein in Pyrococcus sp.: studied in [Summit 1998]
Protein in Thermococcus gorgonarius: pol (P56689) [Jozwiakowski 2014, Hopfner 2014]
Protein in Kazachstania naganishii / Kluyveromyces dobzhanskii / Lachancea fermentati / Lachancea lanzarotensis / Naumovozyma castellii / Naumovozyma dairenensis / Saccharomyces kudriavzevii / Saccharomyces paradoxus / Saccharomyces pastorianus / Tetrapisispora blattae / Tetrapisispora phaffii / Torulaspora delbrueckii / Vanderwaltozyma polyspora / Zygosaccharomyces rouxii / [Candida] glabrata: studied in [Ripley 2020]
Names used in Kazachstania naganishii / Kluyveromyces dobzhanskii / Lachancea fermentati / Lachancea lanzarotensis / Naumovozyma castellii / Naumovozyma dairenensis / Saccharomyces kudriavzevii / Saccharomyces paradoxus / Saccharomyces pastorianus / Tetrapisispora blattae / Tetrapisispora phaffii / Torulaspora delbrueckii / Vanderwaltozyma polyspora / Zygosaccharomyces rouxii / [Candida] glabrata: DNA polymerase eta [Ripley 2020]; RAD30 [Ripley 2020]
Protein in Kluyveromyces marxianus: W0TAY7 [Ripley 2020]
Names used in Kluyveromyces marxianus: DNA polymerase eta [Ripley 2020]; RAD30 [Ripley 2020]
Protein in Saccharomyces arboricola: SU7_2747 (J8LJI8) [Ripley 2020]
Names used in Saccharomyces arboricola: DNA polymerase eta [Ripley 2020]; RAD30 [Ripley 2020]
Protein in Thermococcus barophilus: pol (A0A0S1XDG0) [Kwon 2016]
Names used in Thermococcus barophilus: Tba5 DNA polymerase [Kwon 2016]
Protein in Dictyostelium discoideum: studied in [Scovassi 1980]
Protein in Physarum polycephalum: studied in [Scovassi 1980]
Protein in Ustilago maydis: studied in [Scovassi 1980]
Protein in Thermotoga maritima / Thermus sp.: studied in [Schoenbrunner 2006]
Protein in Equid alphaherpesvirus 1: studied in [Loregian 2006]
Names used in Equid alphaherpesvirus 1: pORF30 [Loregian 2006]
Protein in Thermus thermophilus HB8 / ATCC 27634 / DSM 579: studied in [Nakane 2009]
Protein in Thermococcus peptonophilus DSM 10343: studied in [Lee 2010a]
Protein in Geobacillus stearothermophilus Donc: ATCC12980D-5 [Pavlov 2012]
Protein in Pyrococcus sp. GB-D: pol (Q51334) [Hikida 2017]
Names used in Pyrococcus sp. GB-D: Deep Vent DNA polymerase [Hikida 2017]
Protein in African swine fever virus Badajoz 1971 Vero-adapted: Ba71V-97 (P42494) [Lapenna 2020]

References:
[Lehman 1989] Lehman, I.R.; Karguni, L.S. DNA polymerase alpha (1989), J. Biol. Chem., 264, 4265-4268.
[Aoyama 1993] Aoyama, H.; Juca, M.B.; Castroviejo, M.; Litvak, S. Inhibition of the wheat germ DNA polymerase A activity by the antiviral drug HPA-23 (1993), Plant Mol. Biol., 23, 1055-1060.
[Park 1993] Park, J.H.; Kim, J.S.; Kwon, S.T.; Lee, D.S. Purification and characterization of Thermus caldophilus GK24 DNA polymerase (1993), Eur. J. Biochem., 214, 135-140.
[Scovassi 1980] Scovassi, A.I.; Plevani, P.; Bertazzoni, U. Eukaryotic DNA polymerases (1980), Trends Biochem. Sci., 1980, 335-337.
[Park 1995] Park, H.; Davis, R.; Wang, T.S.F. Studies of Schizosaccharomyces pombe DNA polymerase alpha at different stages of the cell cycle (1995), Nucleic Acids Res., 23, 4337-4344.
[Pisani 1998] Pisani, F.M.; De Felice, M.; Manco, G.; Rossi, M. Domain organization and biochemical features of Sulfolobus solfataricus DNA polymerase (1998), Extremophiles, 2, 171-177.
[Choi 2004] Choi, J.J.; Kwon, S.T. Cloning, expression, and characterization of DNA polymerase from hyperthermophilic bacterium Aquifex pyrophilus (2004), J. Microbiol. Biotechnol., 14, 1022-1030.
[Schoenbrunner 2006] Schoenbrunner, N.J.; Fiss, E.H.; Budker, O.; Stoffel, S.; Sigua, C.L.; Gelfand, D.H.; Myers, T.W. Chimeric thermostable DNA polymerases with reverse transcriptase and attenuated 3-5 exonuclease activity (2006), Biochemistry, 45, 12786-12795.
[Loregian 2006] Loregian, A.; Case, A.; Cancellotti, E.; Valente, C.; Marsden, H.S.; Palu, G. Cloning, expression, and functional characterization of the equine herpesvirus 1 DNA polymerase and its accessory subunit (2006), J. Virol., 80, 6247-6258.
[Nakane 2009] Nakane, S.; Nakagawa, N.; Kuramitsu, S.; Masui, R. Characterization of DNA polymerase X from Thermus thermophilus HB8 reveals the POLXc and PHP domains are both required for 3-5 exonuclease activity (2009), Nucleic Acids Res., 37, 2037-2052.
[Elie 1989] Elie, C.; De Recondo, A.M.; Forterre, P. Thermostable DNA polymerase from the archaebacterium Sulfolobus acidocaldarius. Purification, characterization and immunological properties (1989), Eur. J. Biochem., 178, 619-626.
[Klimczak 1985] Klimczak, L.J.; Grummt, F.; Burger, K.J. Purification and characterization of DNA polymerase from the archaebacterium Sulfolobus acidocaldarius (1985), Nucleic Acids Res., 13, 5269-5282.
[Pisani 1992] Pisani, F.M.; De Martino, C.; Rossi, M. A DNA polymerase from the archaeon Sulfolobus solfataricus shows sequence similarity to family B DNA polymerases (1992), Nucleic Acids Res., 20, 2711-2716.
[Savino 2004] Savino, C.; Federici, L.; Johnson, K.A.; Vallone, B.; Nastopoulos, V.; Rossi, M.; Pisani, F.M.; Tsernoglou, D. Insights into DNA replication: the crystal structure of DNA polymerase B1 from the archaeon Sulfolobus solfataricus (2004), Structure, 12, 2001-2008.
[Lee 2010a] Lee, J.I.; Kim, Y.J.; Bae, H.; Cho, S.S.; Lee, J.H.; Kwon, S.T. Biochemical properties and PCR performance of a family B DNA polymerase from hyperthermophilic Euryarchaeon Thermococcus peptonophilus (2010), Appl. Biochem. Biotechnol., 160, 1585-1599.
[Yasukawa 2012] Yasukawa, K.; Konishi, A.; Shinomura, M.; Nagaoka, E.; Fujiwara, S. Kinetic analysis of reverse transcriptase activity of bacterial family A DNA polymerases (2012), Biochem. Biophys. Res. Commun., 427, 654-658.
[Pavlov 2012] Pavlov, A.R.; Pavlova, N.V.; Kozyavkin, S.A.; Slesarev, A.I. Cooperation between catalytic and DNA binding domains enhances thermostability and supports DNA synthesis at higher temperatures by thermostable DNA polymerases (2012), Biochemistry, 51, 2032-2043.
[Pisa 2007] Pisa, K.Y.; Huber, H.; Thomm, M.; Mueller, V. A sodium ion-dependent A1AO ATP synthase from the hyperthermophilic archaeon Pyrococcus furiosus (2007), FEBS J., 274, 3928-3938.
[Shimizu 2003] Shimizu, M.; Gruz, P.; Kamiya, H.; Kim, S.R.; Pisani, F.M.; Masutani, C.; Kanke, Y.; Harashima, H.; Hanaoka, F.; Nohmi, T. Erroneous incorporation of oxidized DNA precursors by Y-family DNA polymerases (2003), EMBO Rep., 4, 269-273.
[Summit 1998] Summit, M.; Scott, B.; Nielson, K.; Mathur, E.; Baross, J. Pressure enhances thermal stability of DNA polymerase from three thermophilic organisms (1998), Extremophiles, 2, 339-345.
[Boudsocq 2004] Boudsocq, F.; Kokoska, R.J.; Plosky, B.S.; Vaisman, A.; Ling, H.; Kunkel, T.A.; Yang, W.; Woodgate, R. Investigating the role of the little finger domain of Y-family DNA polymerases in low fidelity synthesis and translesion replication (2004), J. Biol. Chem., 279, 32932-32940.
[Mukherjee 2014] Mukherjee, P.; Wilson, R.C.; Lahiri, I.; Pata, J.D. Three residues of the interdomain linker determine the conformation and single-base deletion fidelity of Y-family translesion polymerases (2014), J. Biol. Chem., 289, 6323-6331.
[McDonald 2006] McDonald, J.P.; Hall, A.; Gasparutto, D.; Cadet, J.; Ballantyne, J.; Woodgate, R. Novel thermostable Y-family polymerases: applications for the PCR amplification of damaged or ancient DNAs (2006), Nucleic Acids Res., 34, 1102-1111.
[Zabel 1987] Zabel, H.P.; Holler, E.; Winter, J. Mode of inhibition of the DNA polymerase of Methanococcus vannielii by aphidicolin (1987), Eur. J. Biochem., 165, 171-175.
[Daimon 2002] Daimon, K.; Kawarabayasi, Y.; Kikuchi, H.; Sako, Y.; Ishino, Y. Three proliferating cell nuclear antigen-like proteins found in the hyperthermophilic archaeon Aeropyrum pernix: interactions with the two DNA polymerases (2002), J. Bacteriol., 184, 687-694.
[Jozwiakowski 2014] Jozwiakowski, S.K.; Keith, B.J.; Gilroy, L.; Doherty, A.J.; Connolly, B.A. An archaeal family-B DNA polymerase variant able to replicate past DNA damage: occurrence of replicative and translesion synthesis polymerases within the B family (2014), Nucleic Acids Res., 42, 9949-9963.
[Hopfner 2014] Hopfner, K.P.; Eichinger, A.; Engh, R.A.; Laue, F.; Ankenbauer, W.; Huber, R.; Angerer, B. Crystal structure of a thermostable type B DNA polymerase from Thermococcus gorgonarius (2014), Proc. Natl. Acad. Sci. USA, 96, 3600-3605.
[Tang 2004b] Tang, X.; Shen, Y.; Matsui, E.; Matsui, I. Domain topology of the DNA polymerase D complex from a hyperthermophilic archaeon Pyrococcus horikoshii (2004), Biochemistry, 43, 11818-11827 .
[Matsui 2014] Matsui, E.; Urushibata, Y.; Abe, J.; Matsui, I. Serial intermediates with a 1 nt 3'-flap and 5' variable-length flaps are formed by cooperative functioning of Pyrococcus horikoshii FEN-1 with either B or D DNA polymerases (2014), Extremophiles, 18, 415-427 .
[Matsui 2011] Matsui, I.; Urushibata, Y.; Shen, Y.; Matsui, E.; Yokoyama, H. Novel structure of an N-terminal domain that is crucial for the dimeric assembly and DNA-binding of an archaeal DNA polymerase D large subunit from Pyrococcus horikoshii (2011), FEBS Lett., 585, 452-458 .
[Hikida 2017] Hikida, Y.; Kimoto, M.; Hirao, I.; Yokoyama, S. Crystal structure of Deep Vent DNA polymerase (2017), Biochem. Biophys. Res. Commun., 483, 52-57 .
[Lapenna 2020] Lapenna, A.; Stefan, A.; Hochkoeppler, A. ASFV DNA polymerase extends recessed DNAs with catalytic efficiencies outperforming those exerted on gapped DNA substrates (2020), Biochem. Biophys. Res. Commun., 534, 526-532 .
[Ripley 2020] Ripley, B.M.; Reusch, D.T.; Washington, M.T. Yeast DNA polymerase eta possesses two PIP-like motifs that bind PCNA and Rad6-Rad18 with different specificities (2020), DNA Repair, 95, 102968 .
[Kwon 2016] Kwon, K.M.; Kang, S.G.; Sokolova, T.G.; Cho, S.S.; Kim, Y.J.; Kim, C.H.; Kwon, S.T. Characterization of a family B DNA polymerase from Thermococcus barophilus Ch5 and its application for long and accurate PCR (2016), Enzyme Microb. Technol., 86, 117-126 .